pranlukast
Rattus norvegicus, Comparative Toxicogenomics Database, MeSH C047681

Pranlukast results in decreased activity of protein:
- Mgst1 (PMID 9890956)
